Pathway figure: Model of neuroprotective effects of IFNB on NPCs: neurotrophic capabilities of the neurotensin/NTSR1 pathway.IFNB treatment exerts both direct and indirect effects on NPCs
Paper: Interferon beta (IFN-β) treatment exerts potential neuroprotective effects through neurotrophic factors and novel neurotensin/neurotensin high affinity receptor 1 pathway. Qin Wang, et al. Neural Regen Res. 2015 Dec;10(12):1932-1933. PMC4730810, F1
Text mining of the figure suggests these Homo sapiens genes: IFNB1, IFNAR1, NTSR1

Caption: Model of neuroprotective effects of IFN-β on NPCs: neurotrophic capabilities of the neurotensin/NTSR1 pathway.IFN-β treatment exerts both direct and indirect effects on NPCs. The direct effect is through the IFNAR receptor and the indirect effect is through T cells for specific neurotrophins and neurotensin/NTSR1-mediated cross-talk between immune (T cells) and CNS (NPCs) cells. IFN-β plays important roles in balancing immunomodulation and neuroprotection through NT/NTSR1 signaling as well as other neurotrophin receptors in RRMS. IFNAR: Interferon-α/β receptor; IFN-β: interferon beta; NPCs: neural progenitor cells; NT: neurotensin; NTSR1: neurotensin high affinity receptor 1.
